Organism: Kluyveromyces lactis (strain ATCC 8585 / CBS 2359 / DSM 70799 / NBRC 1267 / NRRL Y-1140 / WM37) (Yeast) (Candida sphaerica)

Sub-pathway: L-glutamate 5-semialdehyde from L-ornithine
Step 1 of 1: Ornithine aminotransferase, gene CAR2 (KLLA0B05247g), UniProt Q6CWC1, EC 2.6.1.13
  a 2-oxocarboxylate + L-ornithine = L-glutamate 5-semialdehyde + an L-alpha-amino acid [RHEA:13877] PMID:24912400
  Cofactors: pyridoxal 5'-phosphate
  Evidence for the pathway: curator inference (PMID:24912400)

Sub-pathway: L-proline from L-glutamate 5-semialdehyde
Step 1 of 1: Pyrroline-5-carboxylate reductase, gene PRO3 (KLLA0D10736g), UniProt Q6CR99, EC 1.5.1.2
  L-proline + NADP(+) = (S)-1-pyrroline-5-carboxylate + NADPH + 2 H(+) [RHEA:14109] PMID:24912400
  L-proline + NAD(+) = (S)-1-pyrroline-5-carboxylate + NADH + 2 H(+) [RHEA:14105] PMID:24912400
  Evidence for the pathway: curator inference (PMID:24912400)

Pathway: L-proline biosynthesis (amino-acid biosynthesis) in Kluyveromyces lactis (strain ATCC 8585 / CBS 2359 / DSM 70799 / NBRC 1267 / NRRL Y-1140 / WM37) (Yeast) (Candida sphaerica).
